Category: Pancreatic
Organism: Homo sapiens
Source: UniProt tissue, tissue

Members (19):
1. ACACA, ARID4B, BCL9L, CCAR1, CEL, ECD, GNG7, IGF2BP3, NDRG2, PEG10, PTPRH, S100A8, S100A9, SULF1, TMEM97, TMPRSS4, TMUB1, WDR45, WIPI2